Complex: CHRNA9-CHRNA10 complex
Species: Homo sapiens
Database: CORUM
Functions: response to auditory stimulus; acetylcholine-gated monoatomic cation-selective channel activity
Purification: experimental interaction detection
Reference: PMID 11752216

Subunits (2):
- CHRNA10 (cholinergic receptor nicotinic alpha 10 subunit): Neuronal acetylcholine receptor subunit alpha-10
- CHRNA9 (cholinergic receptor nicotinic alpha 9 subunit): Neuronal acetylcholine receptor subunit alpha-9
